# Posdinemab (USAN/INN)
KEGG drug D12636

## Properties
  Formula: C6570H10188N1730O2085S44
  Exact mass: 148089.2076
  Mol weight: 148180.47
  Type: Peptide Monoclonal antibody
  Sequence: (Heavy chain) QVQLVESGGG VVQPGRSLRL SCAASGFTFS SYAMSWVRQA PGKGLEWVAS ISKGGNTYYA DSVKGRFTIS RDNSKNTLYL QMNSLRAEDT AVYYCARGWG DYGWFAYWGQ VTLVTVSSAS TKGPSVFPLA PSSKSTSGGT AALGCLVKDY FPEPVTVSWN SGALTSGVHT FPAVLQSSGL YSLSSVVTVP SSSLGTQTYI CNVNHKPSNT KVDKKVEPKS CDKTHTCPPC PAPELLGGPS VFLFPPKPKD TLMISRTPEV TCVVVDVSHE DPEVKFNWYV DGVEVHNAKT KPREEQYNST YRVVSVLTVL HQDWLNGKEY KCKVSNKALP APIEKTISKA KGQPREPQVY TLPPSREEMT KNQVSLTCLV KGFYPSDIAV EWESNGQPEN NYKTTPPVLD SDGSFFLYSK LTVDKSRWQQ GNVFSCSVMH EALHNHYTQK SLSLSPGK (Light chain) DIQMTQSPSS LSASVGDRVT ITCKASQDIN RYLNWFQQKP GKAPKSLIYR ANRLLDGVPS RFSGSGSGTD FTLTISSLQP EDFATYYCLQ YDEFPLTFGQ GTKLEIKRTV AAPSVFIFPP SDEQLKSGTA SVVCLLNNFY PREAKVQWKV DNALQSGNSQ ESVTEQDSKD STYSLSSTLT LSKADYEKHK VYACEVTHQG LSSPVTKSFN RGEC (Disulfide bridge: H22-H95, H145-H201, H221-L214, H227-H'227, H230-H'230, H262-H322, H368-H426, H'22-H'95, H'145-H'201, H'221-L'214, H'262-H'322, H'368-H'426, L23-L88, L134-L194, L'23-L'88, L'134-L'194)

## Efficacy
  Anti-tau protein antibody

## Targets
  MAPT (TAU)

## Pathways of the targets
  MAPK signaling pathway (hsa04010)
  Alzheimer disease (hsa05010)
  Pathways of neurodegeneration - multiple diseases (hsa05022)

## Classification
  Target-based classification of drugs > Not elsewhere classified > Cellular process > Cytoskeleton > MAPT (TAU)

## Comment
  Treatment of Alzheimer's disease

## Cross-references
  CAS: 2517973-04-3
  PubChem: 497621049
  » Japanese version   » Back
